# H1-8
Organism: Homo sapiens
Identifier: Q8IZA3
Protein name: Histone H1.8

Regulation collected from pathway and interaction resources:
AR (Androgen receptor) regulates transcription of H1-8 [HTRIdb; PMID 20610535]

Intercellular roles and location: ecm, intracellular